Pathway figure: Gut homeostasis, injury, and healing: New therapeutic targets
Paper: Gut homeostasis, injury, and healing: New therapeutic targets. Sema Oncel, et al. World J Gastroenterol. 2022 May 7;28(17):1725-1750. PMC9099196, F4
Automatic matches of the figure's words to Homo sapiens gene names (unchecked): RHOA, RAC1, GRB2
Automatic matches of the figure's words to Mus musculus gene names (unchecked): Rhoa, Rac1, Grb2

Caption: Focal adhesion kinase plays a crucial role in several signaling pathways that promote migration, proliferation, and survival. Upon its activation, focal adhesion kinase (FAK) directly binds PI3K, leading to the activation of Akt. Activated Akt then stimulates numerous cellular functions including cell survival, proliferation, and migration via various signaling cascades depending on the cell type and species. In addition, FAK may recruit Grb2 and subsequently activate the Ras/Raf/MAPK pathway, enhancing cell proliferation and motility. Finally, FAK may directly bind to paxillin and p130Cas, promoting lamellipodium formation, and thus migration via Rac GTPase activation.
